MNXR110634: naphthalene,NADH:oxygen oxidoreductase (1,2-hydroxylating)

Reaction: NADH (MNXM10) + H(+) (MNXM1) + 1-methylnaphthalene (MNXM6617) + O2 (MNXM735438) = cis-1,2-Dihydroxy-1,2-dihydro-8-methylnaphthalene (MNXM7181) + NAD(+) (MNXM8)
Mass and charge balanced.
Compounds:
- NADH (MNXM10; chebi:57945), C21H27N7O14P2, charge -2, SMILES NC(=O)C1=CN([C@@H]2O[C@H](COP(=O)([O-])OP(=O)([O-])OC[C@H]3O[C@@H](N4C=NC5=C4N=CN=C5N)[C@H](O)[C@@H]3O)[C@@H](O)[C@H]2O)C=CC1
- H(+) (MNXM1; mnx:PROTON), H, charge 1, SMILES [H+]
- 1-methylnaphthalene (MNXM6617; chebi:50717), C11H10, charge 0, SMILES CC1=CC=CC2=CC=CC=C12
- O2 (MNXM735438; chebi:15379), O2, charge 0, SMILES O=O
- cis-1,2-Dihydroxy-1,2-dihydro-8-methylnaphthalene (MNXM7181; keggC:C14083), C11H12O2, charge 0, SMILES CC1=CC=CC2=C1[C@@H](O)[C@@H](O)C=C2
- NAD(+) (MNXM8; chebi:57540), C21H26N7O14P2, charge -1, SMILES NC(=O)C1=CC=C[N+]([C@@H]2O[C@H](COP(=O)([O-])OP(=O)([O-])OC[C@H]3O[C@@H](N4C=NC5=C4N=CN=C5N)[C@H](O)[C@@H]3O)[C@@H](O)[C@H]2O)=C1
EC numbers: 1.14.12.12 (naphthalene 1,2-dioxygenase)

The same reaction in each source database:
- KEGG R06909 (naphthalene,NADH:oxygen oxidoreductase (1,2-hydroxylating)): 1-Methylnaphthalene + Oxygen + NADH + H+ <=> cis-1,2-Dihydroxy-1,2-dihydro-8-methylnaphthalene + NAD+
- ModelSEED rxn04718 (naphthalene,NADH:oxygen oxidoreductase (1,2-hydroxylating); R06909): NADH + O2 + H+ + 1-Methylnaphthalene = NAD + cis-1,2-Dihydroxy-1,2-dihydro-8-methylnaphthalene
